ATP23 (Homo sapiens): relations recorded in Comparative Toxicogenomics Database
Pathway Commons computed the links between genes from records about chemicals. Many just mean that two genes share a chemical or a treatment in the cited papers.

ATP23 has its expression controlled by NOG [PMID 27188386].
ATP23 is affected by 17beta-estradiol [PMID 19167446]; Enterolactone [PMID 19167446]; all-trans-retinoic acid [PMID 21934132, 23724009]; bromoacetate [PMID 19753638]; calcitriol [PMID 21592394]; cisplatin [PMID 27392435]; clothianidin [PMID 31626844]; copper(II) sulfate [PMID 19549813]; coumestrol [PMID 19167446]; cyclosporin A [PMID 20106945, 25562108]; dicrotophos [PMID 28302478]; dorsomorphin [PMID 27188386]; entinostat [PMID 26272509, 27188386]; methotrexate [PMID 17400583]; methylmercury chloride [PMID 27188386, 28001369]; panobinostat [PMID 26272509, 27188386]; quercetin [PMID 21632981]; sunitinib [PMID 31533062]; testosterone [PMID 21592394]; trichostatin A [PMID 24935251, 26272509, 27188386]; urethane [PMID 28818685]; valproic acid [PMID 23179753, 25979313, 26272509, 27188386, 28001369, 29154799]; vorinostat [PMID 27188386].